# Ximenoyl-CoA
KEGG compound C17279
Also called: (17Z)-Hexacosenoyl-CoA

Properties:
  Formula: C47H84N7O17P3S
  Exact mass: 1143.4857
  Mol weight: 1144.19

Pathways:
  Biosynthesis of unsaturated fatty acids (map01040)
  Fatty acid metabolism (map01212)

Classification:
  Lipids > FA  Fatty acyls > FA07 Fatty esters > FA0705 Fatty acyl CoAs

Cross-references:
  PubChem: 376218950
